EC 7.2.2.13: Na+/K+-exchanging ATPase (BRENDA) (part 9 of 12)
Reaction: ATP + H2O + Na+[side 1] + K+[side 2] = ADP + phosphate + Na+[side 2] + K+[side 1]

Source tissue (continued):
- kidney; Cavia porcellus, Rattus norvegicus, Mammalia, Homo sapiens, Canis lupus familiaris, Sus scrofa, Oryctolagus cuniculus, Ovis aries, Canis lupus, Takifugu obscurus, Solea senegalensis, Bos taurus, Oreochromis urolepis hornorum x Oreochromis mossambicus, Oreochromis mossambicus x Oreochromis urolepis hornorum, Oreochromis mossambicus, Oreochromis urolepis hornorum [Post 1965, Brodsky 1990, Schuurman 1981, Jorgensen 1988, Mayahara 1988, Sweadner 1989, Deguchi 1977, Hara 1986, Clarke 2003, Humphrey 2002, Su 2004, Tadini-Buoninsegni 2003, Mimura 2008, Pocas 2006, Liu 2007, Pedersen 2010, Benziane 2009, Zhang 2010, Liu 2009, Garcia 2010, Yatime 2011, Li 2014, Armesto 2015, Kanai 2013, Scherzer 2015]
- kidney; further papers [Laursen 2015, Hickey 2012, Gregersen 2016, Sampaio 2018, Liang 2017, Zhu 2018, Monti 2018]
- kidney (alpha1-isoform); Cavia porcellus [Garcia 2009]
- kidney (cortex); Cavia porcellus, Rattus norvegicus, Oryctolagus cuniculus [Schuurman 1981, Mayahara 1988]
- kidney (from normotensive patients who have unilateral nephrectomy because of renal carcinoma or trauma); Homo sapiens [Liu 2009]
- kidney (isozyme alpha1beta1 Na,K-ATPase); Homo sapiens [Potter 2009]
- kidney (light microscopic immunocytochemistry detects Na+/K+-ATPase along the renal tubules and collecting ducts. Na+/K+-ATPase is distributed on the basal infoldings of first and second segments of the proximal tubule, and distal tube cells. The distal tube and collecting duct cells show more intense Na+/K+-ATPase immunoreaction in freshwater eel than in seawater-acclimated eel); Anguilla japonica [Teranishi 2010]
- kidney (macula densa); Rattus norvegicus [Mayahara 1988]
- kidney (medulla); Mammalia, Rattus norvegicus [Robinson 1979, Mayahara 1988]
- kidney (outer medulla); Sus scrofa, Oryctolagus cuniculus, Ovis aries [Schuurman 1981, de Lima Santos 2003, Cortes 2006, Ochiai 2009, Gramigni 2009]
- kidney cortex; Rattus norvegicus [Kreydiyyeh 2006]
- kidney medulla; Rattus norvegicus [Kreydiyyeh 2006]
- kidney outer medulla; Rattus norvegicus [Yuan 2005]
- L-6 myoblast cell (muscle cell line, A-769662 inhibits the Na+-K+-ATPase cell surface abundance in L6 cells by decreasing the phosphorylation of the alpha-subunit); Rattus norvegicus [Benziane 2009]
- larva (at fifth instar feeding stage); Bombyx mori [Homareda 2010]
- lens; Homo sapiens, Rattus norvegicus [Mayahara 1988, Xie 2010]
- leukocyte; Homo sapiens [Schuurman 1981]
- liver; Rattus norvegicus [Mayahara 1988]
- LLC-PK1 cell; Sus scrofa [Liang 2006, Sampaio 2018]
- LoVo cell; Homo sapiens [Piacente 2009]
- lung carcinoma cell; Homo sapiens [Takada 2009]
- lung epithelial cell; Homo sapiens [Feng 2011]
- lung epithelium; Homo sapiens [Yang 2014]
- masseter; Rattus norvegicus [Benziane 2009]
- MCF-7 cell; Homo sapiens [Piacente 2009]
- medial pterygoid muscle; Rattus norvegicus [Benziane 2009]
- melanocyte; Mus musculus [Booth 2014]
- metencephalon; Rattus norvegicus [Viola 2007]
- muscle; Rattus norvegicus [Segall 2001, Juel 2009]
- muscle (peripheral muscle band); Schistosoma mansoni [Skelly 2001]
- muscle (pulmonary artery smooth muscle); Bos taurus [Ghosh 2009]
- muscle (skeletal); Rattus norvegicus [Sweadner 1989]
- muscle (smooth); Rattus norvegicus [Sweadner 1989]
- muscle (study on enzyme isoforms in muscle in three consecutive days of exercise followed by 3 days of recovery. Increases in subunit isoforms alpha1, alpha2, alpha3 by 46%, 42%, and 31% are observed at recovery day 1, respectively. Subunit isoforms beta1 and beta2 increase by 19% and 28% at recovery day 1, whereas isoform beta3 increase by 18% at recovery day 2. with exception of isoforms alpha 2 and alpha 3, the increases persisted at recovery day 3. The increases in subunit expression are not accompanied by increases in the maximal catalytic activity); Homo sapiens [Green 2008]
- muscle cell; Lumbricus terrestris [Volkov 2006]
- muscle fiber type I (soleus muscle); Rattus norvegicus [Clausen 2004]
- muscle fiber type II (EDL muscle); Rattus norvegicus [Clausen 2004]
- muscle skeletal; Homo sapiens [Nordsborg 2008]
- myoblast; Gallus gallus [Oliveira 2015]
- myocardium (ventricular); Rattus norvegicus [Kasturi 2008]
- myocyte; Rattus norvegicus [Peluffo 2004b, Liu 2006]
- myocyte (epicardial, midmyocardial, endocardial ventricular myocytes); Canis lupus familiaris [Gao 2005]
- myocyte (ventricular myocyte); Cavia porcellus, Oryctolagus cuniculus [Lee 2005, William 2005, Zhang 2009a]
- myocyte (ventricular myocyte. Patchy presence of subunit isoform alpha1 in the transverse tubules and surface sarcolemma, isoform alpha2 is distributed continously in the tramsverse tubules alone. Isoform alpha3 is expressed prominently in the intercalated discs. Subunit isoform beta1 is located in the transverse tubules and surface sarcolemma, and isoform beta2 is mainly located in the intercalated disc. Subunit isoform alpha1 and alpha2 form heterodimers with subunit isoform beta1 and alpha3 with beta2); Cavia porcellus [Harada 2006]
- myocyte (ventricular myocyte. Patchy presence of subunit isoform alpha1 in the transverse tubules and surface sarcolemma, isoform alpha2 is distributed continuously in the transverse tubules alone. Isoform alpha3 is expressed slightly. Subunit isoform beta1 is located in the transverse tubules and surface sarcolemma, and isoform beta2 is mainly located in the intercalated disc. Subunit isoform alpha1 and alpha2 form heterodimers with subunit isoform beta1 and alpha3 with beta2); Rattus norvegicus [Harada 2006]
- myocyte (ventricular myocyte. Subunit isoform alpha 2 accounts for 29.5% of the cation current, and the low-affinity subunit isoform alpha 1 accounts for 70.5% of current. The functional density of the enzyme is significantly higher in t-tubules compared to external sarcolemma. Subunit isoform alpha2 is enriched in t-tubules, while isoform alpha1 is almost uniformly distributed between the t-tubules and external sarcolemma); Rattus norvegicus [Despa 2007]
- myotube; Rattus norvegicus [Benziane 2009]
- N20.1 cell; Mus musculus [Dobretsov 1996]
- nerve; Rattus norvegicus [Segall 2001]
- nervous system (presence of Na+/K+-ATPAse); Bombyx mori [Homareda 2010]
- neuron; Mus musculus, Rattus norvegicus [Wang Xue 2005, Botta 2010, de Juan-Sanz 2013, Berret 2013]
- neuron (cerebellar); Rattus norvegicus [Perez-Gomez 2010]
- neuron (cortical); Rattus norvegicus [Zhang 2009b]
- neuron (mesencephalic trigeminal neurons having numerous splines); Rattus norvegicus [Kang 2004]
- NRK-E52 cell; Rattus norvegicus [Padilla-Benavides 2010]
- NTERA-2 cell; Homo sapiens [Feldmann 2007]
- oocyte; Lithobates catesbeianus, Ovis aries, Xenopus laevis [Morrill 2005, Duerr 2009, Sopjani 2010, Sopjani 2011]
- oocyte (expression of different isoenzymes in Xenopus oocytes); Homo sapiens [Crambert 2000]
- oocyte (oubain-resistant mutant Na+/K+-ATPase is expressed in Xenopus oocytes by microinjection of mRNA coding for the alpha-subunit and the beta-subunit of the protein); Rattus norvegicus, Tetronarce californica [Rettinger 1996]
- oxidative fiber; Rattus norvegicus [Juel 2009]
- oxyntic cell; Rattus norvegicus [Mayahara 1988]
- Panc-02 cell (a pancreatic cancer cell line); Mus musculus [Yang 2009]
- PANC-1 cell (a pancreatic cancer cell line); Homo sapiens [Yang 2009]
- pancreatic beta cell; Mus musculus [Duefer 2009]
- PC-3 cell; Homo sapiens [Piacente 2009]
- peripheral nervous system; Mus musculus [Mayahara 1988]
- pronephric tubule; Solea senegalensis [Armesto 2015]
- proximal tubule; Rattus norvegicus, Homo sapiens [Periyasamy 2005, Zhang 2010, Liu 2009]
- pyramidal neuron (differential distribution of enzyme alpha subunit isoforms in subicular interneurones and pyramidal cells. While ATP1A3-isoforms regulate sodium and potassium homeostasis in subicular interneurones, ATPA1-isoforms assume this function in pyramidal cells); Mus musculus [Richards 2007]
- rectal gland; shark, dogfish, Squalus acanthias [Robinson 1979, Schuurman 1981, Mayahara 1988, Sweadner 1989, Ogawa 2009]
- renal cortex; Ovis aries [Kim 2006, Mehter 2009]
- renal proximal tubule cell; Sus scrofa [Sampaio 2018]
- renal tubule (intense localization of Na+/K+-ATPases in the basolateral membrane folds of the proximal tubules. the enzyme is also strongly expressed in the collecting duct cells, where the enzyme is more evenly distributed with emphasis in lateral positions, and the basal membrane folds appear less extensive. The alpha-subunit 1a isoform is expressed at about 50fold higher level than the alpha 1b isoform); Opsanus beta [Hansen 2021]
- retina; Cyprinus carpio, Cavia porcellus, Rattus norvegicus [Zushi 1998, Mayahara 1988, Sweadner 1989]
- retina (existence of at least two isoforms of the pump in the horizontal cells); Cyprinus carpio [Shimura 1998]
- Sach's organ; Electrophorus electricus [Ching 2015]
- salt gland; Cheloniidae, Crocodylus porosus [Mayahara 1988, Cramp 2010]
- scolopale cell; Drosophila melanogaster [Roy 2013]
- secretory cell; Crocodylus porosus [Cramp 2010]
- skeletal muscle; Rattus norvegicus, Mus musculus, Electrophorus electricus [Benziane 2008, Radzyukevich 2009, Kristensen 2010, Ching 2015]
- smooth muscle; Rattus norvegicus [Mayahara 1988]
- soleus; Rattus norvegicus [Juel 2009]
- sperm; Bos taurus [Thundathil 2012, Hickey 2012]
- stomach; Rattus norvegicus [Sweadner 1989]
- striated muscle; Danio rerio [Doganli 2012]
- submandibular gland; Rattus norvegicus, Canis lupus familiaris [Mayahara 1988]
- superior mesenteric artery; Rattus norvegicus [Kim Moon 2005]
- sweat gland; Rattus norvegicus [Mayahara 1988]
- testis; Rattus norvegicus, Bos taurus [Segall 2001, Thundathil 2012]
- U-373MG cell; Homo sapiens [Piacente 2009]
- uterus; Rattus norvegicus [Sweadner 1989]
- vastus lateralis (white muscle); Rattus norvegicus [Juel 2009]

References:
[Post 1965] Post, R.L.; Sen, A.K.; Rosenthal, A.S. A phosphorylated intermediate in adenosine triphosphate-dependent sodium potassium transport across kidney membranes (1965), J. Biol. Chem., 240, 1437-1445.
[Shimura 1998] Shimura, M.; Tamai, M.; Akaike, N. Characterization of the electrogenic Na+-K+ pump in horizontal cells isolated from the carp retina (1998), Neuroscience, 86, 233-240.
[Brodsky 1990] Brodsky, J.L.; Guidotti, G. Hydrolytic properties of the (Na+,K+)-ATPase isoenzymes for beta-(2-furyl)acryloyl phosphate. A pseudosubstrate for the sodium pump (1990), Biochem. Biophys. Res. Commun., 172, 1055-1059.
[Dobretsov 1996] Dobretsov, M.; Stimers, J.R. Characterization of the Na/K pump current in N20-1 oligodendrocytes (1996), Brain Res., 724, 103-111.
[Zushi 1998] Zushi, I.; Shimura, M.; Tamai, M.; Kakazu, Y.; Akaike, N. Characterization of the electrogenic Na+-K+ pump in bipolar cells isolated from carp retina (1998), Neuropharmacology, 37, 1053-1061.
[Rettinger 1996] Rettinger, J. Characteristics of Na+/K+-ATPase mediated proton current in Na+ and K+-free extracellular solutions. Indications for kinetic similarities between H+/K+-ATPase and Na+/K+-ATPase (1996), Biochim. Biophys. Acta, 1282, 207-215.
[Crambert 2000] Crambert, G.; Hasler, U.; Beggah, A.T.; Yu, C.; Modyanov, N.N.; Horisberger, J.D.; Lelievre, L.; Geering, K. Transport and pharmacological properties of nine different human Na,K-ATPase isoenzymes (2000), J. Biol. Chem., 275, 1976-1986.
[Robinson 1979] Robinson, J.D.; Flashner, M.S. The (Na+ + K+)-activated ATPase. Enzymic and transport properties (1979), Biochim. Biophys. Acta, 549, 145-176.
[Schuurman 1981] Schuurman, F.; Stekhoven, F.; Bonting, S.L. Transport adenosine triphosphatases: properties and functions (1981), Physiol. Rev., 61, 1-76.
[Jorgensen 1988] Jorgensen, P.L. Purification of Na+,K+-ATPase: enzyme sources, preparative problems, and preparation from mammalian kidney (1988), Methods Enzymol., 156, 29-43.
[Mayahara 1988] Mayahara, H.; Ogawa, K. Histochemical localization of Na+,K+-ATPase (1988), Methods Enzymol., 156, 417-430.
[Sweadner 1989] Sweadner, K.J. Isozymes of the Na+/K+-ATPase (1989), Biochim. Biophys. Acta, 988, 185-220.
[Deguchi 1977] Deguchi, N.; Jorgensen, P.L.; Maunsbach, A.B. Ultrastructure of the sodium pump. Comparison of thin sectioning, negative staining, and freeze-fracture of purified, membrane-bound (Na+,K+)-ATPase (1977), J. Cell Biol., 75, 619-634.
[Hara 1986] Hara, Y.; Yamada, J.; Nakao, M. Proton transport catalyzed by the sodium pump. Ouabain-sensitive ATPase activity and the phosphorylation of Na,K-ATPase in the absence of sodium ions (1986), J. Biochem., 99, 531-539.
[Clarke 2003] Clarke, R.J.; Humphrey, P.A.; Lupfert, C.; Apell, H.J.; Cornelius, F. Kinetic investigations of the mechanism of the rate-determining step of the Na+,K+-ATPase pump cycle (2003), Ann. N. Y. Acad. Sci., 986, 159-162.
[Humphrey 2002] Humphrey, P.A.; Lupfert, C.; Apell, H.J.; Cornelius, F.; Clarke, R.J. Mechanism of the rate-determining step of the Na(+),K(+)-ATPase pump cycle (2002), Biochemistry, 41, 9496-9507.
[Su 2004] Su, P.; Scheiner-Bobis, G. Lys691 and Asp714 of the Na+/K+-ATPase a subunit are essential for phosphorylation, dephosphorylation, and enzyme turnover (2004), Biochemistry, 43, 4731-4740.
[Tadini-Buoninsegni 2003] Tadini-Buoninsegni, F.; Nassi, P.; Nediani, C.; Dolfi, A.; Guidelli, R. Investigation of Na(+),K(+)-ATPase on a solid supported membrane: the role of acylphosphatase on the ion transport mechanism (2003), Biochim. Biophys. Acta, 1611, 70-80.
[de Lima Santos 2003] de Lima Santos, H.; Ciancaglini, P. Kinetic characterization of Na,K-ATPase from rabbit outer renal medulla: properties of the (alpha beta)(2) dimer (2003), Comp. Biochem. Physiol. B, 135, 539-549.
[Segall 2001] Segall, L.; Daly, S.E.; Blostein, R. Mechanistic basis for kinetic differences between the rat alpha 1, alpha 2, and alpha 3 isoforms of the Na,K-ATPase (2001), J. Biol. Chem., 276, 31535-31541.
[Skelly 2001] Skelly, P.J.; Dougan, P.M.; Maule, A.; Day, T.A.; Shoemaker, C.B. Cloning and characterization of a muscle isoform of a Na,K-ATPase alpha subunit (SNaK1) from Schistosoma mansoni (2001), Parasitology, 123, 277-284.
[Clausen 2004] Clausen, T.; Overgaard, K.; Nielsen, O.B. Evidence that the Na+-K+ leak/pump ratio contributes to the difference in endurance between fast- and slow-twitch muscles (2004), Acta Physiol. Scand., 180, 209-216.
[Kim Moon 2005] Kim Moon, Y.; Liang Guo, H.; Kim Ji, A.; Park Seong, H.; Hah Jong, S.; Suh Suk, H. Contribution of Na+-K+ pump and KIR currents to extracellular pH-dependent changes of contractility in rat superior mesenteric artery (2005), Am. J. Physiol., 289, H792-800.
[Gao 2005] Gao, J.; Wang, W.; Cohen, I.S.; Mathias, R.T. Transmural gradients in Na/K pump activity and [Na+]I in canine ventricle (2005), Biophys. J., 89, 1700-1709.
[Volkov 2006] Volkov, E.M.; Sabirova, A.R.; Nurullin, L.F.; Grishin, S.N.; Zefirov, A.L. Effect of GABAergic and adrenergic agents on activity of Na+/K+ pump and Cl--cotransport in somatic muscle cells of earthworm Lumbricus Terrestris (2006), Bull. Exp. Biol. Med., 141, 633-635.
[Kreydiyyeh 2006] Kreydiyyeh, S.I.; Markossian, S. Tumor necrosis factor alpha down-regulates the Na+-K+ ATPase and the Na+-K+2Cl- cotransporter in the kidney cortex and medulla (2006), Cytokine, 33, 138-144.
[Liang 2006] Liang, M.; Cai, T.; Tian, J.; Qu, W.; Xie, Z.J. Functional characterization of Src-interacting Na/K-ATPase using RNA interference assay (2006), J. Biol. Chem., 281, 19709-19719.
[Wang Xue 2005] Wang Xue, Q.; Yu Shan, P. Novel regulation of Na, K-ATPase by Src tyrosine kinases in cortical neurons (2005), J. Neurochem., 93, 1515-1523.
[Kang 2004] Kang, Y.; Notomi, T.; Saito, M.; Zhang, W.; Shigemoto, R. Bidirectional interactions between h-channels and Na+-K+ pumps in mesencephalic trigeminal neurons (2004), J. Neurosci., 24, 3694-3702.
[Lee 2005] Lee, S.Y.; Lee, C.O. Inhibition of Na+-K+ pump and L-type Ca2+ channel by glibenclamide in guinea pig ventricular myocytes (2005), J. Pharmacol. Exp. Ther., 312, 61-68.
[Peluffo 2004b] Peluffo, R.D.; Hara, Y.; Berlin, J.R. Quaternary organic amines inhibit Na,K pump current in a voltage-dependent manner: direct evidence of an extracellular access channel in the Na,K-ATPase (2004), J. Gen. Physiol., 123, 249-263.
[William 2005] William, M.; Vien, J.; Hamilton, E.; Garcia, A.; Bundgaard, H.; Clarke Ronald, J.; Rasmussen Helge, H. The nitric oxide donor sodium nitroprusside stimulates the Na+-K+ pump in isolated rabbit cardiac myocytes (2005), J. Physiol., 565, 815-825.
[Periyasamy 2005] Periyasamy, S.M.; Liu, J.; Tanta, F.; Kabak, B.; Wakefield, B.; Malhotra, D.; Kennedy, D.J.; Nadoor, A.; Fedorova, O.V.; Gunning, W.; Xie, Z.; Bagrov, A.Y.; Shapiro, J.I. Salt loading induces redistribution of the plasmalemmal Na/K-ATPase in proximal tubule cells (2005), Kidney Int., 67, 1868-1877.
[Yuan 2005] Yuan, Z.; Cai, T.; Tian, J.; Ivanov, A.V.; Giovannucci, D.R.; Xie, Z. Na/K-ATPase tethers phospholipase C and IP3 receptor into a calcium-regulatory complex (2005), Mol. Biol. Cell, 16, 4034-4045.
[Morrill 2005] Morrill, G.A.; Erlichman, J.; Gutierrez-Juarez, R.; Kostellow, A.B. The steroid-binding subunit of the Na/K-ATPase as a progesterone receptor on the amphibian oocyte plasma membrane (2005), Steroids, 70, 933-945.
[Liu 2006] Liu, L.; Askari, A. Beta-subunit of cardiac Na+-K+-ATPase dictates the concentration of the functional enzyme in caveolae (2006), Am. J. Physiol. Cell Physiol., 291, C569-C578.
[Despa 2007] Despa, S.; Bers, D.M. Functional analysis of Na+/K+-ATPase isoform distribution in rat ventricular myocytes (2007), Am. J. Physiol. Cell Physiol., 293, C321-C327.
[Feldmann 2007] Feldmann, T.; Glukmann, V.; Medvenev, E.; Shpolansky, U.; Galili, D.; Lichtstein, D.; Rosen, H. Role of endosomal Na+-K+-ATPase and cardiac steroids in the regulation of endocytosis (2007), Am. J. Physiol. Cell Physiol., 293, C885-C896.
[Green 2008] Green, H.J.; Duhamel, T.A.; Stewart, R.D.; Tupling, A.R.; Ouyang, J. Dissociation between changes in muscle Na+-K+-ATPase isoform abundance and activity with consecutive days of exercise and recovery (2008), Am. J. Physiol. Endocrinol. Metab., 294, E761-E767.
[Mimura 2008] Mimura, K.; Tahara, Y.; Shinji, N.; Tokuda, E.; Takenaka, H.; Hayashi, Y. Isolation of stable (alphabeta)4-tetraprotomer from Na+/K+-ATPase solubilized in the presence of short-chain fatty acids (2008), Biochemistry, 47, 6039-6051.
[Pocas 2006] Pocas, E.S.; Lopes, D.V.; da Silva, A.J.; Pimenta, P.H.; Leitao, F.B.; Netto, C.D.; Buarque, C.D.; Brito, F.V.; Costa, P.R.; Noel, F. Structure-activity relationship of wedelolactone analogues: structural requirements for inhibition of Na+, K+ -ATPase and binding to the central benzodiazepine receptor (2006), Bioorg. Med. Chem., 14, 7962-7966.
[Cortes 2006] Cortes, V.F.; Veiga-Lopes, F.E.; Barrabin, H.; Alves-Ferreira, M.; Fontes, C.F. The gamma subunit of Na+, K+-ATPase: role on ATPase activity and regulatory phosphorylation by PKA (2006), Int. J. Biochem. Cell Biol., 38, 1901-1913.
[Richards 2007] Richards, K.S.; Bommert, K.; Szabo, G.; Miles, R. Differential expression of Na+/K+-ATPase alpha-subunits in mouse hippocampal interneurones and pyramidal cells (2007), J. Physiol., 585, 491-505.
[Harada 2006] Harada, K.; Lin, H.; Endo, Y.; Fujishiro, N.; Sakamoto, Y.; Inoue, M. Subunit composition and role of Na+,K+-ATPases in ventricular myocytes (2006), J. Physiol. Sci., 56, 113-121.
[Viola 2007] Viola, M.S.; Rodriguez de Lores Arnaiz, G. Brain Na+, K+-ATPase isoforms: different hypothalamus and mesencephalon response to acute desipramine treatment (2007), Life Sci., 81, 228-233.
[Liu 2007] Liu, L.; Gable, M.E.; Garlid, K.D.; Askari, A. Interactions of K+ATP channel blockers with Na+/K+-ATPase (2007), Mol. Cell. Biochem., 306, 231-237.
[Kim 2006] Kim, C.R.; Sadowska, G.B.; Petersson, K.H.; Merino, M.; Sysyn, G.D.; Padbury, J.F.; Stonestreet, B.S. Effects of postnatal steroids on Na+/K+-ATPase activity and alpha1- and beta1-subunit protein expression in the cerebral cortex and renal cortex of newborn lambs (2006), Reprod. Fertil. Dev., 18, 413-423.
[Zhang 2009a] Zhang, Z.; Guo, H.C.; Zhang, L.N.; Wang, Y.L. Isoform-specific regulation of the Na+-K+ pump by adenosine in guinea pig ventricular myocytes (2009), Acta Pharmacol. Sin., 30, 404-412.
[Benziane 2008] Benziane, B.; Chibalin, A.V. Frontiers: skeletal muscle sodium pump regulation: a translocation paradigm (2008), Am. J. Physiol. Endocrinol. Metab., 295, E553-E558.
[Juel 2009] Juel, C. Na+-K+-ATPase in rat skeletal muscle: muscle fiber-specific differences in exercise-induced changes in ion affinity and maximal activity (2009), Am. J. Physiol. Regul. Integr. Comp. Physiol., 296, R125-R132.
[Kasturi 2008] Kasturi, S.; Ismail-Beigi, F. Effect of thyroid hormone on the distribution and activity of Na, K-ATPase in ventricular myocardium (2008), Arch. Biochem. Biophys., 475, 121-127.
[Duerr 2009] Duerr, K.L.; Tavraz, N.N.; Dempski, R.E.; Bamberg, E.; Friedrich, T. Functional significance of E2 state stabilization by specific alpha/beta-subunit interactions of Na,K- and H,K-ATPase (2009), J. Biol. Chem., 284, 3842-3854.
[Zhang 2009b] Zhang, D.; Hou, Q.; Wang, M.; Lin, A.; Jarzylo, L.; Navis, A.; Raissi, A.; Liu, F.; Man, H.Y. Na,K-ATPase activity regulates AMPA receptor turnover through proteasome-mediated proteolysis (2009), J. Neurosci., 29, 4498-4511.
[Nordsborg 2008] Nordsborg, N.; Ovesen, J.; Thomassen, M.; Zangenberg, M.; Jons, C.; Iaia, F.M.; Nielsen, J.J.; Bangsbo, J. Effect of dexamethasone on skeletal muscle Na+,K+ pump subunit specific expression and K+ homeostasis during exercise in humans (2008), J. Physiol., 586, 1447-1459.
[Ghosh 2009] Ghosh, B.; Chakraborti, T.; Kar, P.; Dey, K.; Chakraborti, S. Solubilization, purification, and reconstitution of alpha 2 beta 1 isozyme of Na+/K+ -ATPase from caveolae of pulmonary smooth muscle plasma membrane: comparative studies with DHPC, C12E8, and Triton X-100 (2009), Mol. Cell. Biochem., 323, 169-184.
[Duefer 2009] Duefer, M.; Haspel, D.; Krippeit-Drews, P.; Aguilar-Bryan, L.; Bryan, J.; Drews, G. Activation of the Na+/K+-ATPase by insulin and glucose as a putative negative feedback mechanism in pancreatic beta-cells (2009), Pflugers Arch., 457, 1351-1360.
[Garcia 2009] Garcia, D.G.; Bianco, E.M.; Santos, M.D.; Pereira, R.C.; Faria, M.V.; Teixeira, V.L.; Burth, P. Inhibition of mammal Na(+)K(+)-ATPase by diterpenes extracted from the Brazilian brown alga Dictyota cervicornis (2009), Phytother. Res., 23, 943-947.
[Radzyukevich 2009] Radzyukevich, T.L.; Lingrel, J.B.; Heiny, J.A. The cardiac glycoside binding site on the Na,K-ATPase alpha2 isoform plays a role in the dynamic regulation of active transport in skeletal muscle (2009), Proc. Natl. Acad. Sci. USA, 106, 2565-2570.
[Mehter 2009] Mehter, N.S.; Sadowska, G.B.; Malaeb, S.N.; Stonestreet, B.S. Na+, K+-ATPase activity and subunit isoform protein abundance: effects of antenatal glucocorticoids in the frontal cerebral cortex and renal cortex of ovine fetuses (2009), Reprod. Sci., 16, 294-307.
[Pedersen 2010] Pedersen, B.P.; Morth, J.P.; Nissen, P. Structure determination using poorly diffracting membrane-protein crystals: the H+-ATPase and Na+,K+-ATPase case history (2010), Acta Crystallogr. Sect. D, 66, 309-313.
[Benziane 2009] Benziane, B.; Bjoernholm, M.; Lantier, L.; Viollet, B.; Zierath, J.R.; Chibalin, A.V. AMP-activated protein kinase activator A-769662 is an inhibitor of the Na+-K+-ATPase (2009), Am. J. Physiol. Cell Physiol., 297, C1554-C1566.
[Ochiai 2009] Ochiai, H.; Takeda, K.; Soeda, S.; Tahara, Y.; Takenaka, H.; Abe, K.; Hayashi, Y.; Noguchi, S.; Inoue, M.; Schwarz, S.; Schwarz, W.; Kawamura, M. Epigallocatechin-3-gallate is an inhibitor of Na+, K+-ATPase by favoring the E1 conformation (2009), Biochem. Pharmacol., 78, 1069-1074.
[Takada 2009] Takada, Y.; Matsuo, K.; Ogura, H.; Bai, L.; Toki, A.; Wang, L.; Ando, M.; Kataoka, T. Odoroside A and ouabain inhibit Na+/K+-ATPase and prevent NF-kappaB-inducible protein expression by blocking Na+-dependent amino acid transport (2009), Biochem. Pharmacol., 78, 1157-1166.
[Feng 2011] Feng, S.; Chen, W.; Cao, D.; Bian, J.; Gong, F.Y.; Cheng, W.; Cheng, S.; Xu, Q.; Hua, Z.C.; Yin, W. Involvement of Na+, K+-ATPase and its inhibitors in HuR-mediated cytokine mRNA stabilization in lung epithelial cells (2011), Cell. Mol. Life Sci., 68, 109-124.
[Gramigni 2009] Gramigni, E.; Tadini-Buoninsegni, F.; Bartolommei, G.; Santini, G.; Chelazzi, G.; Moncelli, M.R. Inhibitory effect of Pb2+ on the transport cycle of the Na+,K+-ATPase (2009), Chem. Res. Toxicol., 22, 1699-1704.
[Zhang 2010] Zhang, Y.R.; Yuan, Z.Y. Dopamine-mediated inhibition of renal Na+/K+-ATPase in HK-2 cells is reduced by ouabain (2010), Clin. Exp. Pharmacol. Physiol., 37, 613-618.
[Xie 2010] Xie, G.L.; Yan, H.; Lu, Z.F. Inhibition of glucocorticoid-induced changes of Na+, K+-ATPase in rat lens by a glucocorticoid receptor antagonist RU486 (2010), Exp. Eye Res., 91, 544-549.
[Liu 2009] Liu, Y.; Yang, J.; Ren, H.; He, D.; Pascua, A.; Armando, M.I.; Yang, C.; Zhou, L.; Felder, R.A.; Jose, P.A.; Zeng, C. Inhibitory effect of ETB receptor on Na+-K+ ATPase activity by extracellular Ca(2+) entry and Ca(2+) release from the endoplasmic reticulum in renal proximal tubule cells (2009), Hypertens. Res., 32, 846-852.
[Potter 2009] Potter, T.; Hauck, C.; Pocas, E.S.; Diedrichs, H.; Adam, C.; Reuter, H.; Wittwer, T.; Wahlers, T.; da Silva, A.J.; Costa, P.R.; Noel, F.; Mueller-Ehmsen, J. Inhibition of the alpha1beta1 isoform of the Na, K-ATPase by 8-methoxycoumestrol without positive inotropic effect in human myocardium - novel aspects of cardiac glycoside pharmacology (2009), J. Cardiovasc. Pharmacol., 54, 10-15.
[Piacente 2009] Piacente, S.; Masullo, M.; De Neve, N.; Dewelle, J.; Hamed, A.; Kiss, R.; Mijatovic, T. Cardenolides from Pergularia tomentosa display cytotoxic activity resulting from their potent inhibition of Na+/K+-ATPase (2009), J. Nat. Prod., 72, 1087-1091.
[Perez-Gomez 2010] Perez-Gomez, A.; Novelli, A.; Fernandez-Sanchez, M.T. Na+/K+-ATPase inhibitor palytoxin enhances vulnerability of cultured cerebellar neurons to domoic acid via sodium-dependent mechanisms (2010), J. Neurochem., 114, 28-38.
[Yang 2009] Yang, P.; Menter, D.G.; Cartwright, C.; Chan, D.; Dixon, S.; Suraokar, M.; Mendoza, G.; Llansa, N.; Newman, R.A. Oleandrin-mediated inhibition of human tumor cell proliferation: importance of Na,K-ATPase alpha subunits as drug targets (2009), Mol. Cancer Ther., 8, 2319-2328.
[Garcia 2010] Garcia, D.G.; Amorim, L.M.; de Castro Faria, M.V.; Freire, A.S.; Santelli, R.E.; Da Fonseca, C.O.; Quirico-Santos, T.; Burth, P. The anticancer drug perillyl alcohol is a Na/K-ATPase inhibitor (2010), Mol. Cell. Biochem., 345, 29-34.
[Botta 2010] Botta, P.; de Souza, F.M.; Sangrey, T.; De Schutter, E.; Valenzuela, C.F. Alcohol excites cerebellar Golgi cells by inhibiting the Na+/K+ ATPase (2010), Neuropsychopharmacology, 35, 1984-1996.
[Ogawa 2009] Ogawa, H.; Shinoda, T.; Cornelius, F.; Toyoshima, C. Crystal structure of the sodium-potassium pump (Na+,K+-ATPase) with bound potassium and ouabain (2009), Proc. Natl. Acad. Sci. USA, 106, 13742-13747.
[Sopjani 2010] Sopjani, M.; Alesutan, I.; Wilmes, J.; Dermaku-Sopjani, M.; Lam, R.S.; Koutsouki, E.; Jakupi, M.; Foeller, M.; Lang, F. Stimulation of Na+/K+ ATPase activity and Na+ coupled glucose transport by beta-catenin (2010), Biochem. Biophys. Res. Commun., 402, 467-470.
[Sopjani 2011] Sopjani, M.; Alesutan, I.; Dermaku-Sopjani, M.; Gu, S.; Zelenak, C.; Munoz, C.; Velic, A.; Foeller, M.; Rosenblatt, K.P.; Kuro-o, M.; Lang, F. Regulation of the Na+/K+ ATPase by Klotho (2011), FEBS Lett., 585, 1759-1764.
[Homareda 2010] Homareda, H. Properties of silkworm Na+/K+-ATPase (2010), J. Biochem., 148, 623-630.
[Cramp 2010] Cramp, R.L.; Hudson, N.J.; Franklin, C.E. Activity, abundance, distribution and expression of Na+/K+-ATPase in the salt glands of Crocodylus porosus following chronic saltwater acclimation (2010), J. Exp. Biol., 213, 1301-1308.
[Teranishi 2010] Teranishi, K.; Kaneko, T. Spatial, cellular, and intracellular localization of Na+/K+-ATPase in the sterically disposed renal tubules of Japanese eel (2010), J. Histochem. Cytochem., 58, 707-719.
[Kristensen 2010] Kristensen, M.; Juel, C. Na+,K+-ATPase Na+ affinity in rat skeletal muscle fiber types (2010), J. Membr. Biol., 234, 35-45.
[Yatime 2011] Yatime, L.; Laursen, M.; Morth, J.P.; Esmann, M.; Nissen, P.; Fedosova, N.U. Structural insights into the high affinity binding of cardiotonic steroids to the Na+,K+-ATPase (2011), J. Struct. Biol., 174, 296-306.
[Padilla-Benavides 2010] Padilla-Benavides, T.; Roldan, M.L.; Larre, I.; Flores-Benitez, D.; Villegas-Sepulveda, N.; Contreras, R.G.; Cereijido, M.; Shoshani, L. The polarized distribution of Na+,K+-ATPase: role of the interaction between {beta} subunits (2010), Mol. Biol. Cell, 21, 2217-2225.
[Li 2014] Li, J.; Wang, J.; Yang, L.; Chen, Y.; Yang, Z. Changes in plasma osmolality and Na+/K+ ATPase activity of juvenile obscure puffer Takifugu obscurus following salinity challenge (2014), Biochem. Syst. Ecol., 56, 111-117.
[Armesto 2015] Armesto, P.; Infante, C.; Cousin, X.; Ponce, M.; Manchado, M. Molecular and functional characterization of seven Na+/K+-ATPase beta subunit paralogs in Senegalese sole (Solea senegalensis Kaup, 1858) (2015), Comp. Biochem. Physiol. B, 182, 14-26.
[Doganli 2012] Doganli, C.; Kjaer-Sorensen, K.; Knoeckel, C.; Beck, H.C.; Nyengaard, J.R.; Honore, B.; Nissen, P.; Ribera, A.; Oxvig, C.; Lykke-Hartmann, K. The alpha2Na+/K+-ATPase is critical for skeletal and heart muscle function in zebrafish (2012), J. Cell Sci., 125, 6166-6175.
[de Juan-Sanz 2013] de Juan-Sanz, J.; Nunez, E.; Villarejo-Lopez, L.; Perez-Hernandez, D.; Rodriguez-Fraticelli, A.E.; Lopez-Corcuera, B.; Vazquez, J.; Aragon, C. Na+/K+-ATPase is a new interacting partner for the neuronal glycine transporter GlyT2 that downregulates its expression in vitro and in vivo (2013), J. Neurosci., 33, 14269-14281.
[Berret 2013] Berret, E.; Nehme, B.; Henry, M.; Toth, K.; Drolet, G.; Mouginot, D. Regulation of central Na+ detection requires the cooperative action of the NaX channel and alpha1 isoform of Na+/K+-ATPase in the Na+-sensor neuronal population (2013), J. Neurosci., 33, 3067-3078.
[Yang 2014] Yang, P.; Cartwright, C.; Efuet, E.; Hamilton, S.R.; Wistuba, I.I.; Menter, D.; Addington, C.; Shureiqi, I.; Newman, R.A. Cellular location and expression of Na+, K+ -ATPase alpha subunits affect the anti-proliferative activity of oleandrin (2014), Mol. Carcinog., 53, 253-263.
[Kanai 2013] Kanai, R.; Ogawa, H.; Vilsen, B.; Cornelius, F.; Toyoshima, C. Crystal structure of a Na+-bound Na+,K+-ATPase preceding the E1P state (2013), Nature, 502, 201-206.
[Scherzer 2015] Scherzer, P.; Gal-Moscovici, A.; Sheikh-Hamad, D.; Popovtzer, M.M. Sodium-pump gene-expression, protein abundance and enzyme activity in isolated nephron segments of the aging rat kidney (2015), Physiol. Rep., 3, e12369.
[Ching 2015] Ching, B.; Woo, J.M.; Hiong, K.C.; Boo, M.V.; Choo, C.Y.; Wong, W.P.; Chew, S.F.; Ip, Y.K. Na+/K+-ATPase alpha-subunit (Nkaalpha) isoforms and their mRNA expression levels, overall Nkaalpha protein abundance, and kinetic properties of Nka in the skeletal muscle and three electric organs of the electric eel, Electrophorus electricus (2015), PLoS ONE, 10, e0118352.
[Oliveira 2015] Oliveira, T.N.; Possidonio, A.C.; Soares, C.P.; Ayres, R.; Costa, M.L.; Quintas, L.E.; Mermelstein, C. The role of Na+/K+-ATPase during chick skeletal myogenesis (2015), PLoS ONE, 10, e0120940.
[Booth 2014] Booth, A.E.; Tarafder, A.K.; Hume, A.N.; Recchi, C.; Seabra, M.C. A role for Na+,K+-ATPase alpha1 in regulating Rab27a localisation on melanosomes (2014), PLoS ONE, 9, e102851.
[Roy 2013] Roy, M.; Sivan-Loukianova, E.; Eberl, D.F. Cell-type-specific roles of Na+/K+ ATPase subunits in Drosophila auditory mechanosensation (2013), Proc. Natl. Acad. Sci. USA, 110, 181-186.
[Laursen 2015] Laursen, M.; Gregersen, J.L.; Yatime, L.; Nissen, P.; Fedosova, N.U. Structures and characterization of digoxin- and bufalin-bound Na+,K+-ATPase compared with the ouabain-bound complex (2015), Proc. Natl. Acad. Sci. USA, 112, 1755-1760.
[Thundathil 2012] Thundathil, J.C.; Rajamanickam, G.D.; Kastelic, J.P.; Newton, L.D. The effects of increased testicular temperature on testis-specific isoform of Na+/K+ -ATPase in sperm and its role in spermatogenesis and sperm function (2012), Reprod. Domest. Anim., 47 Suppl 4, 170-177.
[Hickey 2012] Hickey, K.D.; Buhr, M.M. Characterization of Na+K+-ATPase in bovine sperm (2012), Theriogenology, 77, 1369-1380.
[Gregersen 2016] Gregersen, J.; Mattle, D.; Fedosova, N.; Nissen, P.; Reinhard, L. Isolation, crystallization and crystal structure determination of bovine kidney Na+,K+-ATPase (2016), Acta Crystallogr. Sect. F, 72, 282-287 .
[Sampaio 2018] Sampaio, L.S.; Iannotti, F.A.; Veneziani, L.; Borelli-Torres, R.T.; De Maio, F.; Piscitelli, F.; Reis, R.A.M.; Di Marzo, V.; Einicker-Lamas, M. Experimental ischemia/reperfusion model impairs endocannabinoid signaling and Na+/K+ ATPase expression and activity in kidney proximal tubule cells (2018), Biochem. Pharmacol., 154, 482-491 .
[Liang 2017] Liang, G.; Chung, T.; Guo, J.; Zhang, R.; Xü, W.; Tzen, J.; Jiang, R. Novel cinobufagin oxime ether derivatives as potential Na+/K+-ATPase inhibitors Synthesis, biological screening and molecular docking (2017), Chem. Res. Chin. Univ., 33, 378-383 .
[Zhu 2018] Zhu, H.; Liu, Z.; Gao, F.; Lu, M.; Liu, Y.; Su, H.; Ma, D.; Ke, X.; Wang, M.; Cao, J.; Yi, M. Characterization and expression of Na+/K+-ATPase in gills and kidneys of the teleost fish Oreochromis mossambicus, Oreochromis urolepis hornorum and their hybrids in response to salinity challenge (2018), Comp. Biochem. Physiol. A, 224, 1-10 .
[Monti 2018] Monti, J.L.E.; Montes, M.R.; Rossi, R.C. Steady-state analysis of enzymes with non-Michaelis-Menten kinetics The transport mechanism of Na+/K+-ATPase (2018), J. Biol. Chem., 293, 1373-1385 .
[Hansen 2021] Hansen, N.; Madsen, S.; Brauckhoff, M.; Heuer, R.; Schlenker, L.; Engelund, M.; Grosell, M. Magnesium transport in the aglomerular kidney of the Gulf toadfish (Opsanus beta) (2021), J. Comp. Physiol. B, 191, 865-880.